Causal activity model. Organism: Homo sapiens.

1. prostaglandin E receptor activity, enabled by PTGER4 [direct assay: PMID 8078484]
   input: FEM1A [PMID 16424369]; GNAS [PMID 8078484]
   occurs in: plasma membrane (part of macrophage) [PMID 16424369]
   part of: adenylate cyclase-activating G protein-coupled receptor signaling pathway (part of negative regulation of inflammatory response) [PMID 8078484]
   small-molecule activator (+): prostaglandin E2(1-)
   directly positively regulates (+) step 5 (GNAS G protein activity) [direct assay: PMID 8078484]; step 2 (FEM1A molecular adaptor activity) [direct assay: PMID 8078484]

2. molecular adaptor activity, enabled by FEM1A [direct assay: PMID 16424369]
   input: NFKB1 [PMID 16424369]
   occurs in: cytoplasm (part of macrophage) [PMID 16424369]
   part of: negative regulation of inflammatory response [PMID 16424369]
   directly positively regulates (+) step 3 (NFKB1 protein sequestering activity) [direct assay: PMID 16424369]

3. protein sequestering activity, enabled by NFKB1 [direct assay: PMID 1423592]
   input: MAP3K8 [PMID 16424369]
   occurs in: cytoplasm (part of macrophage) [PMID 11819787]
   part of: negative regulation of inflammatory response [PMID 16424369]
   directly negatively regulates (-) step 4 (MAP3K8 MAP kinase kinase kinase activity) [sequence similarity: GO_REF:0000024]

4. MAP kinase kinase kinase activity, enabled by MAP3K8 [direct assay: PMID 1833717]
   occurs in: cytoplasm (part of macrophage) [PMID 1833717]
   part of: MAPK cascade (part of positive regulation of inflammatory response) [PMID 1833717]

5. G protein activity, enabled by GNAS [direct assay: PMID 17110384]
   occurs in: cytoplasmic side of plasma membrane [PMID 12135370]
   part of: adenylate cyclase-activating G protein-coupled receptor signaling pathway [PMID 17110384]

Gene products: FEM1A, GNAS, MAP3K8, NFKB1, PTGER4

Model: PTGER4, prostaglandin E2 receptor involved in negative regulation of inflammatory response in macrophages. (Human)